# SHC-transforming protein 4
KEGG ortholog K17449
Symbol: SHC4

Pathways:
  EGFR tyrosine kinase inhibitor resistance (map01521)
  Endocrine resistance (map01522)
  ErbB signaling pathway (map04012)
  Ras signaling pathway (map04014)
  Chemokine signaling pathway (map04062)
  Phospholipase D signaling pathway (map04072)
  Focal adhesion (map04510)
  Natural killer cell mediated cytotoxicity (map04650)
  Neurotrophin signaling pathway (map04722)
  Insulin signaling pathway (map04910)
  Estrogen signaling pathway (map04915)
  Prolactin signaling pathway (map04917)
  Relaxin signaling pathway (map04926)
  Growth hormone synthesis, secretion and action (map04935)
  Alcoholism (map05034)
  Bacterial invasion of epithelial cells (map05100)
  MicroRNAs in cancer (map05206)
  Glioma (map05214)
  Chronic myeloid leukemia (map05220)
  Breast cancer (map05224)
  Hepatocellular carcinoma (map05225)
  Gastric cancer (map05226)

Genes in model organisms:
  Homo sapiens (human): SHC4
  Mus musculus (house mouse): Shc4
  Rattus norvegicus (rat): Shc4

References:
  Fagiani E et al. RaLP, a new member of the Src homology and collagen family, regulates cell migration and tumor growth of metastatic melanomas. Cancer Res 67:3064-73 (2007) doi:10.1158/0008-5472.CAN-06-2301
  Jones N et al. Analysis of a Shc family adaptor protein, ShcD/Shc4, that associates with muscle-specific kinase. Mol Cell Biol 27:4759-73 (2007) doi:10.1128/MCB.00184-07
